Cell stress pathway evoked by laser phototoxicity involves specific molecules within the endoplasmic reticulum
Dosimetry for photobiomodulation therapy: response to Sommers et al. Imran Khan, et al. Ann Transl Med. 2016 May;4(10):208. PMC4885889, F2

Cell stress pathway evoked by laser phototoxicity involves specific molecules within the endoplasmic reticulum. At sub-phototoxic doses, damaged protein are either refolded or targeted for destruction by autophagy mediated by ATF4. Exceeding the laser phototoxic dose threshold results in decreased ATF4 expression and commits the cell to excessive autophagy and apoptosis.
